MNXR183785: reaction in the MetaNetX namespace

Reaction: 4-amino-2-(methanethioyl)-5-oxo-3-sulfanylpyrrolidine-2-carboxyl-[HlmE non-ribosomal peptide synthetase] + H2O = 4-amino-2-(methanethioyl)-5-oxo-3-sulfanylpyrrolidine-2-carboxylate + ACP
Not balanced or not checked.
Compounds:
- 4-amino-2-(methanethioyl)-5-oxo-3-sulfanylpyrrolidine-2-carboxyl-[HlmE non-ribosomal peptide synthetase] (MNXM164285; metacycM:4N-2mthio-5oxo-3Spyrrolidine-2-COOH-HlmE), C20H32N5O10PS3*2, charge 0, SMILES [*]N[C@@H](COP(=O)([O-])OCC(C)(C)[C@@H](O)C(=O)NCCC(=O)NCCSC(=O)C1(C=S)NC(=O)C([NH3+])C1S)C([*])=O
- H2O (WATER; mnx:WATER), H2O, charge 0, SMILES [H]O[H]
- 4-amino-2-(methanethioyl)-5-oxo-3-sulfanylpyrrolidine-2-carboxylate (MNXM164286; metacycM:CPD-18203), C6H8N2O3S2, charge 0, SMILES [NH3+]C1C(=O)NC(C=S)(C(=O)[O-])C1S
- ACP (MNXM740696; seedM:cpd11493)

The same reaction in each source database:
- ModelSEED rxn40987: H2O + 4N-2mthio-5oxo-3Spyrrolidine-2-COOH-HlmE = H+ + ACP + 4-amino-2-(methanethioyl)-5-oxo-3-sulfanylpyrrolidine-2-carboxylate
